MNXR191980: Glucose-6-phosphate transport via phosphate antiport

Reaction: D-glucose 6-phosphate (MNXM1364111) [side 1] + 2 phosphate (MNXM9) [side 2] = D-glucose 6-phosphate (MNXM1364111) [side 2] + 2 phosphate (MNXM9) [side 1]
Mass and charge balanced. Transport between compartments.

The same reaction in each source database:
- BiGG G6Pt6_2 (Glucose-6-phosphate transport via phosphate antiport): D-Glucose 6-phosphate [cytosol] + 2 Phosphate [extracellular] = 2 Phosphate [cytosol] + D-Glucose 6-phosphate [extracellular]
- BiGG G6Pt6_2pp (Glucose-6-phosphate transport via phosphate antiport (periplasm)): D-Glucose 6-phosphate [cytosol] + 2 Phosphate [periplasm] = 2 Phosphate [cytosol] + D-Glucose 6-phosphate [periplasm]
- ModelSEED rxn05563 (Glucose-6-phosphate transport via phosphate antiport; G6Pt6_2): 2 Phosphate [inside] + D-glucose-6-phosphate [outside] = 2 Phosphate [outside] + D-glucose-6-phosphate [inside]
- ModelSEED rxn08569 (Glucose-6-phosphate transport via phosphate antiport (periplasm); Glucose-6-phosphate transport via phosphate antiport): 2 Phosphate [inside] + D-glucose-6-phosphate [outside] = 2 Phosphate [outside] + D-glucose-6-phosphate [inside]
- VMH G6Pt6_2: 2 hydrogenphosphate [cytosol] + D-Glucose 6-phosphate [extracellular] => D-Glucose 6-phosphate [cytosol] + 2 hydrogenphosphate [extracellular]
- VMH G6Pt6_2pp: 2 hydrogenphosphate [cytosol] + D-Glucose 6-phosphate [periplasm] => D-Glucose 6-phosphate [cytosol] + 2 hydrogenphosphate [periplasm]
